Reaction: D-glucose (MNXM1364061) + D-glucose 6-phosphate (MNXM1364111) = Cellobiose 6 phosphate (MNXM728642)
Not balanced or not checked.
Compounds:
- D-glucose (MNXM1364061; chebi:4167), C6H12O6, charge 0, SMILES OC[C@H]1OC(O)[C@H](O)[C@@H](O)[C@@H]1O
- D-glucose 6-phosphate (MNXM1364111; chebi:61548), C6H11O9P, charge -2, SMILES O=P([O-])([O-])OC[C@H]1OC(O)[C@H](O)[C@@H](O)[C@@H]1O
- Cellobiose 6 phosphate (MNXM728642; biggM:cellb6p)

The same reaction in each source database:
- BiGG: D-Glucose 6-phosphate + D-Glucose = Cellobiose 6 phosphate C12H21O14P

Names: Cellobiose hydrolase; 6-phospho-beta-glucosidase
EC numbers: 3.2.1.86 (6-phospho-beta-glucosidase)
Source identifiers: BiGG CLB6PH
MetaNetX MNXR151153
